Pathway figure: Computational Model of Gab1/2-Dependent VEGFR2 Pathway to Akt Activation
Paper: Computational Model of Gab1/2-Dependent VEGFR2 Pathway to Akt Activation. Wan Hua Tan, et al. PLoS One. 2013;8(6):e67438. PMC3689841, F1
Text mining of the figure suggests these Homo sapiens genes: SHE, GRB2, GAB1, GAB2, PTEN, PDK1

Caption: A, The scaffolding proteins Gab1 and Gab2 have opposing roles in the regulation of Akt phosphorylation. Gab2 binds to the receptor complex more transiently, and its dissociation is hypothesized to be mediated by Shp2. A detailed schematic using Systems Biology Graphical Notation (SBGN) [] [] is shown in Figure S1 in . B, Along with the signaling pathways, canonical pathways apply to all receptor complexes. All receptors or receptor complexes are internalized, recycled and degraded at different rates for ligated and unligated receptors. These parameters are estimated based on optimization of model outputs against experimental data. VEGF may dissociate from all VEGFR2 complexes, resulting in a disintegration of the complex. ‘iR2’ and ‘dR2’ refers to internalized and degraded receptors respectively. ‘X’ refers to any molecular species bound to VEGFR2.
